EC 3.1.4.4: phospholipase D (BRENDA) (part 15 of 23)

Source tissue (continued):
- brain; Rattus norvegicus, Sus scrofa, Bos taurus, Homo sapiens, Mus musculus, Paralichthys olivaceus [Taki 1981, Taki 1979, Min 1998, Brown 1995, Kim 1996, Lee 2004, Ueda 2005, Egertova 2008, Jeon 2008, Kanaho 2009, Oliveira 2010, Glitsch 2010, Brandenburg 2008, Brandenburg 2014]
- brain (Western blot analysis of PLD in the cerebrum shows that PLD1, a major PLD isoform in the brain, is detected weakly in the cerebrum at day 17 embryonic stage and its levels gradually increase until postnatal day 35 and remain unaltered thereafter); Rattus norvegicus [Kim 2010]
- brain (based on immunohistochemistry, PLD is detected in some neurons and glial cells in the cerebrum); Rattus norvegicus [Kim 2010]
- brain (embryonic. PLD2 immunoreactivity is first observed in the chotoid plexus and in the most ventricular zone of the lateral and third ventricles at embryonic day 15, followed by gradual restriction to the limited zone of the ventricles at embryonic day 20. PLD2 expression is high in the developing cerebral cortex and hippocampus. In der cortex, PLD2 expression is observed in the marginal zone from the earliest stage and then declines and completely disappears by embryonic day 20); Rattus norvegicus [Choi 2004]
- brain (the level of PLD2 in both the cerebrum and hindbrain is minimal compared to that of PLD1); Rattus norvegicus [Kim 2010]
- brain cortex (immunostaining weaker than in granule cell or vomeronasal nerve); Mus musculus [Egertova 2008]
- bud (expression is 1000fold higher than that of isoenzyme PLDalpha3); Arabidopsis thaliana [Hong 2008a]
- bud (expression is 1000fold lower than that of isoenzyme PLDalpha1); Arabidopsis thaliana [Hong 2008a]
- bulb; Allium sativum [Khatoon 2008]
- C2C12 cell; Mus musculus [Meacci 2004, Lee 2009b]
- Calu-1 cell; Homo sapiens [Lavieri 2010, Scott 2015]
- cardiomyocyte (PLD1); Rattus norvegicus [Moon 2008]
- cell culture; Glycine max [Abousalham 1993]
- cell culture (cells in suspension exhibit elevated levels of PLD activity compared to adherent cells, and as cells adhere to the substratum, PLD activity is downregulated); Homo sapiens [Rudge 2009]
- cell culture (from cv. Bright Yellow 2); Nicotiana tabacum [Pleskot 2010]
- cell suspension culture; Oryza sativa [Yamaguchi 2004, Shen 2011]
- cell suspension culture (5-day-old cell suspensions cultures of Arabidopsis thaliana, ecotype Columbia-0 are used); Arabidopsis thaliana [Krinke 2009]
- cell suspension culture (LePLDalpha1, is transcriptionally up-regulated and activated in cell suspension cultures treated with salt); Solanum lycopersicum [Bargmann 2009b]
- cell suspension culture (expression of LePLDbeta1 is increased upon treatment with xylanase); Solanum lycopersicum [BBargmann 2006]
- cerebellar Purkinje cell; Rattus norvegicus [Glitsch 2010]
- cerebellum; Mus musculus, Rattus norvegicus [Kim 2007, Glitsch 2010]
- cerebellum (development of phospholipase D activity during ageing. Enzyme activity is identical in adult and aged nuclear fraction, increases by 25% from adult to aged cerebellum in mitochondrial-synaptosomal fraction, decreases by 18% from adult to aged cerebellum in the microsomal fraction and increases by 14% from adult to aged cerebellum in cytosolic fraction); Rattus norvegicus [Pasquare 2004]
- cerebral cortex (PLD2 expression is observed in the marginal zone from the earliest stage and then declines and completely disappears by embryonic day 20); Rattus norvegicus [Choi 2004]
- cerebral cortex synaptosomes; Rattus norvegicus [Mateos 2006]
- cerebrum; Mus musculus [Kim 2007]
- chondrocyte (articular); Homo sapiens [Brandenburg 2014]
- colon; Mus musculus [Kim 2007]
- commercial preparation; Actinomadura sp., Streptomyces chromofuscus, Streptomyces sp. [Oda 2009, Buxmann 2010a, Buxmann 2010b, Li 2018]
- conidium; Neurospora crassa [Chakravarti 1981]
- COS-7 cell; Chlorocebus aethiops [Chen 2004, Chae 2005]
- cotyledon (PLDalpha); Helianthus annuus [Moreno-Perez 2010]
- cotyledon (activity increases during seedling growth); Vigna radiata [Herman 1980]
- cotyledon (callus tissue); Citrus sinensis [Witt 1987]
- culture supernatant; Actinomadura sp., Streptomyces chromofuscus, Streptomyces hachijoensis, Streptomyces cinnamoneus, Streptomyces antibioticus, Streptomyces lydicus [Kokusho 1987, Imamura 1979, Okawa 1974, Ogino 1999, Shimbo 1993, Shimbo 1990]
- DEDE cell; Cricetulus griseus [Lee 2009b]
- DEDE cell (a lung fibroblast cell line); Cricetulus griseus [Taves 2008]
- dentate gyrus (strong mRNA signal in granule cells); Mus musculus [Egertova 2008]
- DU-145 cell; Homo sapiens [Knoepp 2008]
- ECV-304 cell (induction of apoptosis by co-treatment using tumor necrosis factor alpha and cycloheximide induces a robust increase in ceramide levels after 16 h. Enzyme activity is increased after 1 h whereas both enzyme activity and isoform PLD1 protein are strongly decreased after 24 h. Tumor necrosis factor alpha/cycloheximide-induced cell death is significantly lowered in cells overexpressing isoform PLD1 or by exogenous bacterial enzyme); Homo sapiens [Birbes 2006]
- embryo; Danio rerio, Rattus norvegicus [Zeng 2009, Moon 2008]
- embryonic fibroblast cell line (Rat-2); Rattus norvegicus [Kam 2004a]
- endometrial cell line (stromal cell); Homo sapiens [Yoon 2005]
- endosperm; Jatropha curcas [Liu 2010]
- endothelial cell; Homo sapiens [Rudge 2009]
- endothelial cell (HUVECs); Homo sapiens [Webb 2010]
- endothelial cell (lung microvascular); Bos taurus [Varadharaj 2006]
- epidermis; Arabidopsis thaliana [Taniguchi 2010]
- epithelial cell; Homo sapiens [Rudge 2009]
- epithelial cell (corneal); Oryctolagus cuniculus [Lee 2009b]
- epithelial cell (primary, PLD1); Rattus norvegicus [Hodges 2011]
- esophagus; Paralichthys olivaceus [Jeon 2008]
- fibroblast; Rattus norvegicus, Cricetulus griseus, Mus musculus [Kam 2004b, Ahn 2005, Taves 2008, Rudge 2009, Lee 2009b]
- fibroblast (dermal); Homo sapiens [Lee 2009b]
- fibrosarcoma cell; Cricetulus griseus [Taves 2008]
- flower; Arabidopsis thaliana, Jatropha curcas [Wang 2001b, Liu 2010]
- flower (expression is 1000fold higher than that of isoenzyme PLDalpha3); Arabidopsis thaliana [Hong 2008a]
- flower (expression is 1000fold lower than that of isoenzyme PLDalpha1); Arabidopsis thaliana [Hong 2008a]
- FRTL-5 cell; Rattus norvegicus [Devlin 2000]
- fruit; Fragaria x ananassa, Vitis vinifera, Solanum lycopersicum [Yuan 2005, Wan 2007, Tiwari 2011]
- fruit (chilling injury assessed as chilling injury index and electrolyte leakage occurs initially in the top area near calyx of fruits, and develops toward the bottom near stalk. This spatial development is in parallel with the gradients of phospholipase and lipoxygenase activities and phospholipase mRNA levels. Alleviation of chilling injury by pre-warming treatment is related with increased content of membrane-associated Ca2+, suppressed expression of phospholipase mRNA, and reduced activities of PLD and lipoxygenase); Cucumis sativus [Mao 2007]
- fruit (fruits are harvested at immature and full-ripe stages and exposed to ethylene for 6 days at 20°C. Levels of mRNA and activities are elevated after exposure to ethylene compared to storage in air. PLD levels increases with the onset and development of the water-soaking disorder); Citrullus lanatus [Karakurt 2004]
- GH3 cell; Rattus norvegicus [Kim 2004a]
- gill; Paralichthys olivaceus [Jeon 2008]
- glial cell; Rattus norvegicus [Brandenburg 2008]
- glioma cell; Homo sapiens [Park 2009]
- granule cell; Rattus norvegicus [Glitsch 2010]
- granule cell (of dentate gyrus. Strong mRNA signal, and intense immunosignal in axons of granule cell); Mus musculus [Egertova 2008]
- guard cell (isozyme PLDalpha1 is presented in guard cells in a much higher level than other PLDs in Arabidopsis thaliana); Arabidopsis thaliana [Hong 2008b]
- head; Paralichthys olivaceus [Jeon 2008]
- heart; Rattus norvegicus, Mus musculus, Homo sapiens [Ueda 2001, Weismüller 2004, Ueda 2005, Kim 2007, Brandenburg 2014]
- heart (atrial myocardium); Homo sapiens [Kurz 2004a]
- heart (transient PLD1 expression during heart development in embryos, PLD1 levels increase at 0 and 3 days postpartum, and decline gradually beginning 7 days after birth, immunohistochemic analysis, overview); Rattus norvegicus [Moon 2008]
- HEK-293 cell; Homo sapiens [Grab 2004, Koch 2006, Lee 2009b, Idkowiak-Baldys 2009, Koch 2009, Everett 2010, Scott 2015]
- HEK-293 cell (isozymes PLD1 and PLD2); Homo sapiens [Sun 2008]
- HeLa cell; Homo sapiens [Kim 2006b, Donaldson 2009, Lee 2009b, Kanaho 2009, Cowell 2009]
- HeLa-MAGI cell (activation of chemokine receptor CCR5 by MIP-1beta triggers a rapid and substantial enzyme activity. Triggering requires activity of ERK1/2-MAP-kinases and involves both isoforms PLD1 and PLD2); Homo sapiens [Paruch 2007]
- HGEC cell (human gingival epithelial cell. Constitutive expression of PLD1alpha and PLD1beta splice variants and PLD1 protein, whereas PLD2 is expressed at much lower levels than PLD1); Homo sapiens [Krisanaprakornkit 2008]
- hindbrain (based on immunohistochemistry in the hindbrain PLD is found in some Purkinje cells and some cells of the molecular layer,as well as glial cells); Rattus norvegicus [Kim 2010]
- hindbrain (in the hindbrain, comprising the cerebellum and pons, the peak level of PLD1 is detected at 21 days postnatally and declines progressively thereafter); Rattus norvegicus [Kim 2010]
- hindbrain (the level of PLD2 in both the cerebrum and hindbrain is minimal compared to that of PLD1); Rattus norvegicus [Kim 2010]
- hippocampus; Rattus norvegicus [Choi 2004]
- hippocampus (immunostaining weaker than in granule cell or vomeronasal nerve); Mus musculus [Egertova 2008]
- HL-60 cell; Homo sapiens [Paruch 2006, Issuree 2009]
- HL-60 cell (human leucemia cell line); Homo sapiens [Hodgkin 1999]
- HL-60 cell (the expression pattern of PLD1 and PLD2 mRNA isoforms induced to differentiate varies with DSMO and ATRA); Homo sapiens [di Fulvio 2005]
- HL-60 cell (the expression pattern of PLD1 and PLD2 mRNA isoforms induced to differentiate varies with DSMO and all-trans retinoic acid); Homo sapiens [di Fulvio 2005]
- HT-29 cell (a colonic cell line, expression of isozymes PLD1 and PLD2, overview); Homo sapiens [Brandenburg 2009]
- HUVEC cell; Homo sapiens [Disse 2009]
- hypothalamus (immunostaining weaker than in granule cell or vomeronasal nerve); Mus musculus [Egertova 2008]
- IIC9 cell; Cricetulus griseus [Lee 2009b]
- ileum; Mus musculus [Kim 2007]
- intestine; Paralichthys olivaceus [Jeon 2008]
- intestine 407 cell; Homo sapiens [Tomassen 2004]
- JURKAT cell; Homo sapiens [Mor 2009]
- JURKAT cell (PLD2 is the main isoform present in the Jurkat cell line); Homo sapiens [Hamdi 2008]
- K-562 cell (a myeloid cell line); Homo sapiens [Hamdi 2008]
- KARPAS-422 cell (a B lymphoid cell line); Homo sapiens [Hamdi 2008]
- KG-1A cell (a myeloid cell line); Homo sapiens [Hamdi 2008]
- kidney; Rattus norvegicus, Mus musculus, Paralichthys olivaceus [Freyberg 2002, Ueda 2005, Kim 2007, Jeon 2008]
- kidney (embryonic cell); Homo sapiens [Rumenapp 1997]
- L-6 myoblast cell; Rattus norvegicus [Jaafar 2011]
- L-6 myoblast cell (myogenic cell. Prolonged elevation of PLD activity is required for myogenic differentiation. Low concentrations of the phorbol ester 12-O-tetradecanoylphorbol 13-acetate, cause a sustained increase in phospholipase D activity and bring myoblast to complete differentiation); Rattus norvegicus [Komati 2004]
- lacrimal gland (acini); Rattus norvegicus [Hodges 2011]
- leaf; Brassica oleracea, Arabidopsis thaliana, Brassica napus, Zea mays, Sorghum bicolor, Jatropha curcas, Capsella bursa-pastoris [Yang 1969, Abousalham 1995, Zien 2001, Profotova 2006, Lerchner 2006, Apostolakos 2008, Bargmann 2009a, Monreal 2010, Dippe 2009b, Liu 2010, Hong 2008b, Hong 2009a, Hong 2009b, Tanaka 2013]
- leaf (both AtPLDalpha 1 and AtPLDdelta are found to be activated in response to salt stress); Arabidopsis thaliana [Bargmann 2009b]
- leaf (expression is 1000fold higher than that of isoenzyme PLDalpha3); Arabidopsis thaliana [Hong 2008a]
- leaf (expression is 1000fold lower than that of isoenzyme PLDalpha1); Arabidopsis thaliana [Hong 2008a]
- leaf (high expression level of PLDalpha); Helianthus annuus [Moreno-Perez 2010]
- leaf (higher expression in old than in young parts of plant); Arabidopsis thaliana [Wang 2001b]
- leaf (isoform PLDbeta1); Oryza sativa [Li 2007]

References:
[Yang 1969] Yang, S.F. Phospholipase D from savoy cabbage (1969), Methods Enzymol., 14, 208-210.
[Witt 1987] Witt, W.; Yelenosky, G.; Mayer, R.T. Purification of phospholipase D from citrus callus tissue (1987), Arch. Biochem. Biophys., 259, 164-170.
[Kokusho 1987] Kokusho, Y.; Kato, S.; Machida, H.; Iwasaki, S. Purification and properties of phospholipase D from Actinomadura sp.strain no.362 (1987), Agric. Biol. Chem., 51, 2515-2524.
[Taki 1981] Taki, T.; Kanfer, J.N. Phospholipase D from rat brain (1981), Methods Enzymol., 71, 746-750.
[Chakravarti 1981] Chakravarti, D.N.; Chakravarti, B.; Chakrabarti, P. Studies on phospholipase activities in Neurospora crassa conidia (1981), Arch. Biochem. Biophys., 206, 392-402.
[Herman 1980] Herman, E.M.; Chrispeels, M.J. Characteristics and subcellular localization of phosphoplipase D and phosphatidic acid phosphatase in mung bean cotyledons (1980), Plant Physiol., 66, 1001-1007.
[Taki 1979] Taki, T.; Kanfer, J.N. Partial purification and properties of a rat brain phospholipase (1979), J. Biol. Chem., 254, 9761-9765.
[Imamura 1979] Imamura, S.; Horiuti, Y. Purification of Streptomyces chromofuscus phospholipase D by hydrophobic affinity chromatography on palmitoyl cellulose (1979), J. Biochem., 85, 79-95.
[Okawa 1974] Okawa, Y.; Yamaguchi, T. Studies on phospholipases from Streptomyces (1974), J. Biochem., 78, 363-372.
[Hodgkin 1999] Hodgkin, M.N.; Clark, J.M.; Rose, S.; Saqib, K.; Wakelam, M.J. Characterization of the regulation of phospholipase D activity in the detergent-insoluble fraction of HL60 cells by protein kinase C and small G-proteins (1999), Biochem. J., 339, 87-93.
[Abousalham 1995] Abousalham, A.; Teissere, M.; Gardies, A.M.; Verger, R.; Noat, G. Phospholipase D from soybean (Glycine max L.) suspension-cultured cells: purification, structural and enzymatic properties (1995), Plant Cell Physiol., 36, 989-996.
[Abousalham 1993] Abousalham, A.; Riviere, M.; Teissere, M.; Verger, R. Improved purification and biochemical characterization of phospholipase D from cabbage (1993), Biochim. Biophys. Acta, 1158, 1-7.
[Min 1998] Min, D.S.; Park, S.K.; Exton, J.H. Characterization of a rat brain phospholipase D isozyme (1998), J. Biol. Chem., 273, 7044-7051.
[Brown 1995] Brown, H.A.; Gutowski, S.; Kahn, R.A.; Sternweis, P.C. Partial purification and characterization of Arf-sensitive phospholipase D from porcine brain (1995), J. Biol. Chem., 270, 14935-14943.
[Kim 1996] Kim, J.H.; Suh, Y.J.; Lee, T.G.; Kim, Y.; Bae, S.S.; Kim, M.J.; Lambeth, J.D.; Suh, P.G.; Ryu, S.H. Inhibition of phospholipase D by a protein factor from bovine brain cytosol. Partial purification and characterization of the inhibition mechanism (1996), J. Biol. Chem., 271, 25213-25219.
[Rumenapp 1997] Rumenapp, U.; Schmidt, M.; Wahn, F.; Tapp, E.; Grannass, A.; Jakobs, K.H. Characteristics of protein-kinase-C- and ADP-ribosylation-factor-stimulated phospholipase D activities in human embryonic kidney cells (1997), Eur. J. Biochem., 248, 407-414.
[Ogino 1999] Ogino, C.; Negi, Y.; Matsumiya, T.; Nakaoka, K.; Kondo, A.; Kuroda, S.; Tokuyama, S.; Kikkawa, U.; Yamane, T.; Fukuda, H. Purification, characterization, and sequence determination of phospholipase D secreted by Streptoverticillium cinnamoneum (1999), J. Biochem., 125, 263-269.
[Shimbo 1993] Shimbo, K.; Iwasaki,Y.; Yamane, T.; Ina,K. Purification and properties of phospholipase D from Streptomyces antibioticus (1993), Biosci. Biotechnol. Biochem., 57, 1946-1948.
[Shimbo 1990] Shimbo, K.; Yano, H.; Miyamoto, Y. Purification and properties of phospholipase D from Streptomyces lydicus (1990), Agric. Biol. Chem., 54, 1189-1193.
[Zien 2001] Zien, C.A.; Wang, C.; Wang, X.; Welti, R. In vivo substrates and the contribution of the common phospholipase D, PLDa, to wound-induced metabolism of lipids in Arabidopsis (2001), Biochim. Biophys. Acta, 1530, 236-248.
[Ueda 2001] Ueda, N.; Liu, Q.; Yamanaka, K. Marked activation of the N-acylphosphatidylethanolamine-hydrolyzing phosphodiesterase by divalent cations (2001), Biochim. Biophys. Acta, 1532, 121-127.
[Kurz 2004a] Kurz, T.; Kemken, D.; Mier, K.; Weber, I.; Richardt, G. Human cardiac phospholipase D activity is tightly controlled by phosphatidylinositol 4,5-bisphosphate (2004), J. Mol. Cell. Cardiol., 36, 225-232.
[Freyberg 2002] Freyberg, Z.; Bourgoin, S.; Shields, D. Phospholipase D2 is localized to the rims of the Golgi apparatus in mammalian cells (2002), Mol. Biol. Cell, 13, 3930-3942.
[Devlin 2000] Devlin, M.A.; Das, S.; Singh, I.; Bourgoin, S.; Brindley, D.N.; Ginsberg, J. The characterization of phospholipase D in FRTL-5 thyroid cells (2000), Mol. Cell. Endocrinol., 167, 107-115.
[Wang 2001b] Wang, C.; Wang, X. A novel phospholipase D of Arabidopsis that is activated by oleic acid and associated with the plasma membrane (2001), Plant Physiol., 127, 1102-1112.
[Meacci 2004] Meacci, E.; Cencetti, F.; Donati, C.; Nuti, F.; Becciolini, L.; Bruni, P. Sphingosine kinase activity is required for sphingosine-mediated phospholipase D activation in C2C12 myoblasts (2004), Biochem. J., 381, 655-663.
[Chen 2004] Chen, J.S.; Exton, J.H. Regulation of phospholipase D2 activity by protein kinase Calpha (2004), J. Biol. Chem., 279, 22076-22083.
[Kam 2004a] Kam, Y.; Exton, J.H. Role of phospholipase D in the activation of protein kinase D by lysophosphatidic acid (2004), Biochem. Biophys. Res. Commun., 315, 139-143.
[Grab 2004] Grab, L.T.; Kearns, M.W.; Morris, A.J.; Daniel, L.W. Differential role for phospholipase D1 and phospholipase D2 in 12-O-tetradecanoyl-13-phorbol acetate-stimulated MAPK activation, Cox-2 and IL-8 expression (2004), Biochim. Biophys. Acta, 1636, 29-39.
[Varadharaj 2006] Varadharaj, S.; Steinhour, E.; Hunter, M.G.; Watkins, T.; Baran, C.P.; Magalang, U.; Kuppusamy, P.; Zweier, J.L.; Marsh, C.B.; Natarajan, V.; Parinandi, N.L. Vitamin C-induced activation of phospholipase D in lung microvascular endothelial cells: Regulation by MAP kinases (2006), Cell. Signal., 18, 1396-1407.
[Kim 2004a] Kim, D.S.; Yoon, M.S.; Kim, T.W.; Han, J.S. Thyrotropin-releasing hormone increases phospholipase D activity through stimulation of protein kinase C in GH3 cells (2004), Endocrine, 23, 33-38.
[Kam 2004b] Kam, Y.; Exton, J.H. Role of phospholipase D1 in the regulation of mTOR activity by lysophosphatidic acid (2004), FASEB J., 18, 311-319.
[Paruch 2006] Paruch, S.; El-Benna, J.; Djerdjouri, B.; Marullo, S.; Perianin, A. A role of p44/42 mitogen-activated protein kinases in formyl-peptide receptor-mediated phospholipase D activity and oxidant production (2006), FASEB J., 20, 142-144.
[Tomassen 2004] Tomassen, S.F.; van der Wijk, T.; de Jonge, H.R.; Tilly, B.C. Activation of phospholipase D by osmotic cell swelling (2004), FEBS Lett., 566, 287-290.
[Komati 2004] Komati, H.; Minasi, A.; Naro, F.; Lagarde, M.; Prigent, A.F.; Adamo, S.; Nemoz, G. Phorbol ester-induced differentiation of L6 myogenic cells involves phospholipase D activation (2004), FEBS Lett., 577, 409-414.
[Yoon 2005] Yoon, M.S.; Koo, J.B.; Hwang, J.H.; Lee, K.S.; Han, J.S. Activation of phospholipase D by 8-Br-cAMP occurs thrpugh novel pathway involving Src, Ras, and ERK in human endometrial stromal cells (2005), FEBS Lett., 579, 5635-5642.
[Lee 2004] Lee, H.Y.; Park, J.B.; Jang, I.H.; Chae, Y.C.; Kim, J.H.; Kim, I.S.; Suh, P.G.; Ryu, S.H. Munc-18-1 inhibits phospholipase D activity by direct interaction in an epidermal growth factor-reversible manner (2004), J. Biol. Chem., 279, 16339-16348.
[Chae 2005] Chae, Y.C.; Lee, S.; Lee, H.Y.; Heo, K.; Kim, J.H.; Suh, P.G.; Ryu, S.H. Inhibition of muscarinic receptor-linked phospholipase D activation by association with tubulin (2005), J. Biol. Chem., 280, 3723-3730.
[Kim 2006b] Kim, J.H.; Kim, H.W.; Jeon, H.; Suh, P.G.; Ryu, S.H. Phospholipase D1 regulates cell migration in a lipase activity-independent manner (2006), J. Biol. Chem., 281, 15747-15756.
[di Fulvio 2005] di Fulvio, M.; Gomez-Cambronero, J. Phospholipase D (PLD) gene expression in human neutrophils and HL-60 differentiation (2005), J. Leukocyte Biol., 77, 999-1007.
[Weismüller 2004] Weismüller, T.; Klein, J.; Löffelholz, K. Effects of norepinephrine and cardiotrophin-1 on phospholipase D activity and incorporation of myristic acid into phosphatidylcholine in rat heart (2004), J. Pharm. Sci., 95, 335-340.
[Karakurt 2004] Karakurt, Y.; Huber, D.J. Ethylene-induced gene expression, enzyme activities, and water soaking in immature and ripe watermelon (Citrullus lanatus) fruit (2004), J. Plant Physiol., 161, 381-388.
[Ahn 2005] Ahn, E.K.; Lim, O.K.; Nam, H.Y.; Kim, H.J.; Chung, N.; Bae, G.N.; Lim, Y. Silica induced phospholipase D (PLD) activation in Rat2 fibroblasts (2005), J. Toxicol. Public Health, 21, 291-295.
[Ueda 2005] Ueda, N.; Okamoto, Y.; Morishita, J. N-acylphosphatidylethanolamine-hydrolyzing phospholipase D: a novel enzyme of the beta-lactamase fold family releasing anandamide and other N-acylethanolamines (2005), Life Sci., 77, 1750-1758.
[Pasquare 2004] Pasquare, S.J.; Salvador, G.A.; Giusto, N.M. Phospholipase D and phosphatidate phosphohydrolase activities in rat cerebellum during aging (2004), Lipids, 39, 553-560.
[Mateos 2006] Mateos, M.V.; Uranga, R.M.; Salvador, G.A.; Giusto, N.M. Coexistence of phosphatidylcholine-specific phospholipase C and phospholipase D activities in rat cerebral cortex synaptosomes (2006), Lipids, 41, 273-280.
[Choi 2004] Choi, J.S.; Park, H.J.; Jo, Y.C.; Chun, M.H.; Chung, J.W.; Kim, J.M.; Min, D.S.; Lee, M.Y. Immunohistochemical localization of phospholipase D2 in embryonic rat brain (2004), Neurosci. Lett., 357, 147-151.
[Yamaguchi 2004] Yamaguchi, T.; Tanabe, S.; Minami, E.; Shibuya, N. Activation of phospholipase D induced by hydrogen peroxide in suspension-cultured rice cells (2004), Plant Cell Physiol., 45, 1261-1270.
[BBargmann 2006] BBargmann, B.O.; Laxalt, A.M.; Riet, B.T.; Schouten, E.; van Leeuwen, W.; Dekker, H.L.; de Koster, C.G.; Haring, M.A.; Munnik, T. LePLDbeta1 activation and relocalization in suspension-cultured tomato cells treated with xylanase (2006), Plant J., 45, 358-368.
[Yuan 2005] Yuan, H.; Chen, L.; Paliyath, G.; Sullivan, A.; Murr, D.P. Characterization of microsomal and mitochondrial phospholipase D activities and cloning of a phospholipase D alpha cDNA from strawberry fruits (2005), Plant Physiol. Biochem., 43, 535-547.
[Kim 2007] Kim, H.; Lee, J.; Kim, S.; Shin, M.K.; Min, d.o.S.; Shin, T. Differential expression of phospholipases D1 and D2 in mouse tissues (2007), Cell Biol. Int., 31, 148-155.
[Li 2007] Li, G.; Lin, F.; Xue, H.W. Genome-wide analysis of the phospholipase D family in Oryza sativa and functional characterization of PLD beta 1 in seed germination (2007), Cell Res., 17, 881-894.
[Paruch 2007] Paruch, S.; Heinis, M.; Lemay, J.; Hoeffel, G.; Maranon, C.; Hosmalin, A.; Perianin, A. CCR5 signaling through phospholipase D involves p44/42 MAP-kinases and promotes HIV-1 LTR-directed gene expression (2007), FASEB J., 21, 4038-4046.
[Birbes 2006] Birbes, H.; Zeiller, C.; Komati, H.; Nemoz, G.; Lagarde, M.; Prigent, A.F. Phospholipase D protects ECV304 cells against TNFalpha-induced apoptosis (2006), FEBS Lett., 580, 6224-6232.
[Krisanaprakornkit 2008] Krisanaprakornkit, S.; Chotjumlong, P.; Kongtawelert, P.; Reutrakul, V. Involvement of phospholipase D in regulating expression of anti-microbial peptide human beta-defensin-2 (2008), Int. Immunol., 20, 21-29.
[Wan 2007] Wan, S.B.; Wang, W.; Wen, P.F.; Chen, J.Y.; Kong, W.F.; Pan, Q.H.; Zhan, J.C.; Tian, L.; Liu, H.T.; Huang, W.D. Cloning of phospholipase D from grape berry and its expression under heat acclimation (2007), J. Biochem. Mol. Biol., 40, 595-603.
[Egertova 2008] Egertova, M.; Simon, G.M.; Cravatt, B.F.; Elphick, M.R. Localization of N-acyl phosphatidylethanolamine phospholipase D (NAPE-PLD) expression in mouse brain: A new perspective on N-acylethanolamines as neural signaling molecules (2008), J. Comp. Neurol., 506, 604-615.
[Koch 2006] Koch, T.; Wu, D.F.; Yang, L.Q.; Brandenburg, L.O.; Hoellt, V. Role of phospholipase D2 in the agonist-induced and constitutive endocytosis of G-protein coupled receptors (2006), J. Neurochem., 97, 365-372.
[Profotova 2006] Profotova, B.; Burketova, L.; Novotna, Z.; Martinec, J.; Valentova, O. Involvement of phospholipases C and D in early response to SAR and ISR inducers in Brassica napus plants (2006), Plant Physiol. Biochem., 44, 143-151.
[Mao 2007] Mao, L.; Wang, G.; Zhu, C.; Pang, H. Involvement of phospholipase D and lipoxygenase in response to chilling stress in postharvest cucumber fruits (2007), Plant Sci., 172, 400-405.
[Lerchner 2006] Lerchner, A.; Mansfeld, J.; Kuppe, K.; Ulbrich-Hofmann, R. Probing conserved amino acids in phospholipase D (Brassica oleracea var. capitata) for their importance in hydrolysis and transphosphatidylation activity (2006), Protein Eng. Des. Sel., 19, 443-452.
[Kim 2010] Kim, M.; Moon, C.; Kim, H.; Shin, M.K.; Min, D.S.; Shin, T. Developmental levels of phospholipase D isozymes in the brain of developing rats (2010), Acta Histochem., 112, 81-91.
[Disse 2009] Disse, J.; Vitale, N.; Bader, M.F.; Gerke, V. Phospholipase D1 is specifically required for regulated secretion of von Willebrand factor from endothelial cells (2009), Blood, 113, 973-980.
[Apostolakos 2008] Apostolakos, P.; Panteris, E.; Galatis, B. The involvement of phospholipases C and D in the asymmetric division of subsidiary cell mother cells of Zea mays (2008), Cell Motil. Cytoskeleton, 65, 863-875.
[Jeon 2008] Jeon, S.J.; Kim, M.S.; Ahn, S.J.; Seo, J.S.; Lim, S.U.; Sung, J.H.; Kim, N.Y.; Jeong, H.D.; Lee, H.H.; Chung, J.K. Cloning and characterization of phospholipase D from olive flounder (Paralichthys olivaceus) (2008), Fish Shellfish Immunol., 24, 542-550.
[Khatoon 2008] Khatoon, H.; Talat, S.; Younus, H. Phospholipase D from Allium sativum bulbs: A highly active and thermal stable enzyme (2008), Int. J. Biol. Macromol., 42, 380-385.
[Hong 2008a] Hong, Y.; Pan, X.; Welti, R.; Wang, X. Phospholipase Dalpha3 is involved in the hyperosmotic response in Arabidopsis (2008), Plant Cell, 20, 803-816.
[Bargmann 2009a] Bargmann, B.O.; Laxalt, A.M.; Riet, B.; Testerink, C.; Merquiol, E.; Mosblech, A.; Reyes, A.L.; Pieterse, C.M.; Haring, M.A.; Heilmann, I.; Bartels, D.; Munnik, T. Reassessing the role of phospholipase D in the Arabidopsis wounding response (2009), Plant Cell Environ., 32, 837-850.
[Bargmann 2009b] Bargmann, B.O.; Laxalt, A.M.; ter Riet, B.; van Schooten, B.; Merquiol, E.; Testerink, C.; Haring, M.A.; Bartels, D.; Munnik, T. Multiple PLDs required for high salinity and water deficit tolerance in plants (2009), Plant Cell Physiol., 50, 78-89.
[Krinke 2009] Krinke, O.; Flemr, M.; Vergnolle, C.; Collin, S.; Renou, J.P.; Taconnat, L.; Yu, A.; Burketova, L.; Valentova, O.; Zachowski, A.; Ruelland, E. Phospholipase D activation is an early component of the salicylic acid signaling pathway in Arabidopsis thaliana cell suspensions (2009), Plant Physiol., 150, 424-436.
[Monreal 2010] Monreal, J.A.; Lopez-Baena, F.J.; Vidal, J.; Echevarria, C.; Garcia-Maurino, S. Involvement of phospholipase D and phosphatidic acid in the light-dependent up-regulation of sorghum leaf phosphoenolpyruvate carboxylase-kinase (2010), J. Exp. Bot., 61, 2819-2827.
[Dippe 2009b] Dippe, M.; Ulbrich-Hofmann, R. Spectrophotometric determination of phosphatidic acid via iron(III) complexation for assaying phospholipase D activity (2009), Anal. Biochem., 392, 169-173.
[Taves 2008] Taves, J.; Rastedt, D.; Canine, J.; Mork, D.; Wallert, M.A.; Provost, J.J. Sodium hydrogen exchanger and phospholipase D are required for alpha1-adrenergic receptor stimulation of metalloproteinase-9 and cellular invasion in CCL39 fibroblasts (2008), Arch. Biochem. Biophys., 477, 60-66.
[Hamdi 2008] Hamdi, S.M.; Cariven, C.; Coronas, S.; Malet, N.; Chap, H.; Perret, B.; Salles, J.P.; Record, M. Potential role of phospholipase D2 in increasing interleukin-2 production by T-lymphocytes through activation of mitogen-activated protein kinases ERK1/ERK2 (2008), Biochim. Biophys. Acta, 1781, 263-269.
[Donaldson 2009] Donaldson, J.G. Phospholipase D in endocytosis and endosomal recycling pathways (2009), Biochim. Biophys. Acta, 1791, 845-849.
[Rudge 2009] Rudge, S.A.; Wakelam, M.J. Inter-regulatory dynamics of phospholipase D and the actin cytoskeleton (2009), Biochim. Biophys. Acta, 1791, 856-861.
[Lee 2009b] Lee, C.S.; Kim, K.L.; Jang, J.H.; Choi, Y.S.; Suh, P.G.; Ryu, S.H. The roles of phospholipase D in EGFR signaling (2009), Biochim. Biophys. Acta, 1791, 862-868.
[Kanaho 2009] Kanaho, Y.; Funakoshi, Y.; Hasegawa, H. Phospholipase D signalling and its involvement in neurite outgrowth (2009), Biochim. Biophys. Acta, 1791, 898-904.
[Oliveira 2010] Oliveira, T.G.; Di Paolo, G. Phospholipase D in brain function and Alzheimer's disease (2010), Biochim. Biophys. Acta, 1801, 799-805.
[Oda 2009] Oda, K.; Imura, M.; Ueda, Y.; Hosokawa, M.; Kobayashi, M.; Matsubara, J.; Sato, M.; Kumura, N.; Izumi, M.; Nakajima, S.; Sugio, T.; Baba, N. A combination of unnatural phosphatidyl acceptor and tandem electrospray ionization mass spectrometry for tracing phospholipase D activity (2009), Biosci. Biotechnol. Biochem., 73, 1233-1237.
[Park 2009] Park, M.H.; Ahn, B.H.; Hong, Y.K.; Min, D.S. Overexpression of phospholipase D enhances matrix metalloproteinase-2 expression and glioma cell invasion via protein kinase C and protein kinase A/NF-kappaB/Sp1-mediated signaling pathways (2009), Carcinogenesis, 30, 356-365.
[Buxmann 2010a] Buxmann, W.; Bindrich, U.; Heinz, V.; Knorr, D.; Franke, K. Influencing emulsifying properties of egg yolk by enzymatic modification by phospholipase D from Streptomyces chromofuscus Part 1: technological properties of incubated egg yolk (2010), Colloids Surf. B Biointerfaces, 76, 186-191.
[Buxmann 2010b] Buxmann, W.; Bindrich, U.; Strijowski, U.; Heinz, V.; Knorr, D.; Franke, K. Influencing emulsifying properties of egg yolk by enzymatic modification with phospholipase D. Part 2: structural changes of egg yolk due to incubation (2010), Colloids Surf. B Biointerfaces, 76, 192-198.
[Zeng 2009] Zeng, X.X.; Zheng, X.; Xiang, Y.; Cho, H.P.; Jessen, J.R.; Zhong, T.P.; Solnica-Krezel, L.; Brown, H.A. Phospholipase D1 is required for angiogenesis of intersegmental blood vessels in zebrafish (2009), Dev. Biol., 328, 363-376.
[Issuree 2009] Issuree, P.D.; Pushparaj, P.N.; Pervaiz, S.; Melendez, A.J. Resveratrol attenuates C5a-induced inflammatory responses in vitro and in vivo by inhibiting phospholipase D and sphingosine kinase activities (2009), FASEB J., 23, 2412-2424.
[Glitsch 2010] Glitsch, M.D. Activation of native TRPC3 cation channels by phospholipase D (2010), FASEB J., 24, 318-325.
[Idkowiak-Baldys 2009] Idkowiak-Baldys, J.; Baldys, A.; Raymond, J.R.; Hannun, Y.A. Sustained receptor stimulation leads to sequestration of recycling endosomes in a classical protein kinase C- and phospholipase D-dependent manner (2009), J. Biol. Chem., 284, 22322-22331.
[Cowell 2009] Cowell, C.F.; Doeppler, H.; Yan, I.K.; Hausser, A.; Umezawa, Y.; Storz, P. Mitochondrial diacylglycerol initiates protein-kinase D1-mediated ROS signaling (2009), J. Cell Sci., 122, 919-928.
[Koch 2009] Koch, T.; Seifert, A.; Wu, D.F.; Rankovic, M.; Kraus, J.; Boerner, C.; Brandenburg, L.O.; Schroeder, H.; Hoellt, V. mu-opioid receptor-stimulated synthesis of reactive oxygen species is mediated via phospholipase D2 (2009), J. Neurochem., 110, 1288-1296.
[Everett 2010] Everett, P.B.; Senogles, S.E. D3 dopamine receptor signals to activation of phospholipase D through a complex with Rho (2010), J. Neurochem., 112, 963-971.
[Moon 2008] Moon, C.; Kim, H.; Kim, S.; Lee, Y.; Shin, M.K.; Min, d.o..S.; Shin, T. Transient expression of phospholipase D1 during heart development in rats (2008), J. Vet. Med. Sci., 70, 411-413.
[Liu 2010] Liu, B.; Yao, L.; Wang, W.; Gao, J.; Chen, F.; Wang, S.; Xu, Y.; Tang, L.; Jia, Y. Molecular cloning and characterization of phospholipase D from Jatropha curcas (2010), Mol. Biol. Rep., 37, 939-946.
[Webb 2010] Webb, L.M.; Arnholt, A.T.; Venable, M.E. Phospholipase D modulation by ceramide in senescence (2010), Mol. Cell. Biochem., 337, 153-158.
[Mor 2009] Mor, A.; Wynne, J.P.; Ahearn, I.M.; Dustin, M.L.; Du, G.; Philips, M.R. Phospholipase D1 regulates lymphocyte adhesion via upregulation of Rap1 at the plasma membrane (2009), Mol. Cell. Biol., 29, 3297-3306.
[Brandenburg 2009] Brandenburg, L.O.; Seyferth, S.; Wruck, C.J.; Koch, T.; Rosenstiel, P.; Lucius, R.; Pufe, T. Involvement of phospholipase D 1 and 2 in the subcellular localization and activity of formyl-peptide-receptors in the human colonic cell line HT29 (2009), Mol. Membr. Biol., 26, 371-383.
[Knoepp 2008] Knoepp, S.M.; Chahal, M.S.; Xie, Y.; Zhang, Z.; Brauner, D.J.; Hallman, M.A.; Robinson, S.A.; Han, S.; Imai, M.; Tomlinson, S.; Meier, K.E. Effects of active and inactive phospholipase D2 on signal transduction, adhesion, migration, invasion, and metastasis in EL4 lymphoma cells (2008), Mol. Pharmacol., 74, 574-584.
[Hong 2008b] Hong, Y.; Zheng, S.; Wang, X. Dual functions of phospholipase Dalpha1 in plant response to drought (2008), Mol. Plant, 1, 262-269.
[Brandenburg 2008] Brandenburg, L.O.; Konrad, M.; Wruck, C.; Koch, T.; Pufe, T.; Lucius, R. Involvement of formyl-peptide-receptor-like-1 and phospholipase D in the internalization and signal transduction of amyloid beta 1-42 in glial cells (2008), Neuroscience, 156, 266-276.
[Hong 2009a] Hong, Y.; Zhang, W.; Wang, X. Phospholipase D and phosphatidic acid signalling in plant response to drought and salinity (2009), Plant Cell Environ., 33, 627-635.
[Hong 2009b] Hong, Y.; Devaiah, S.P.; Bahn, S.C.; Thamasandra, B.N.; Li, M.; Welti, R.; Wang, X. Phospholipase D epsilon and phosphatidic acid enhance Arabidopsis nitrogen signaling and growth (2009), Plant J., 58, 376-387.
[Pleskot 2010] Pleskot, R.; Potocky, M.; Pejchar, P.; Linek, J.; Bezvoda, R.; Martinec, J.; Valentova, O.; Novotna, Z.; Zarsky, V. Mutual regulation of plant phospholipase D and the actin cytoskeleton (2010), Plant J., 62, 494-507.
[Taniguchi 2010] Taniguchi, Y.Y.; Taniguchi, M.; Tsuge, T.; Oka, A.; Aoyama, T. Involvement of Arabidopsis thaliana phospholipase Dzeta2 in root hydrotropism through the suppression of root gravitropism (2010), Planta, 231, 491-497.
[Sun 2008] Sun, Y.; Fang, Y.; Yoon, M.S.; Zhang, C.; Roccio, M.; Zwartkruis, F.J.; Armstrong, M.; Brown, H.A.; Chen, J. Phospholipase D1 is an effector of Rheb in the mTOR pathway (2008), Proc. Natl. Acad. Sci. USA, 105, 8286-8291.
[Hodges 2011] Hodges, R.R.; Guilbert, E.; Shatos, M.A.; Natarajan, V.; Dartt, D.A. Phospholipase D1, but not D2, regulates protein secretion via Rho/ROCK in a Ras/Raf-independent, MEK-dependent manner in rat lacrimal gland (2011), Invest. Ophthalmol. Vis. Sci., 52, 2199-2210.
[Jaafar 2011] Jaafar, R.; Zeiller, C.; Pirola, L.; Di Grazia, A.; Naro, F.; Vidal, H.; Lefai, E.; Nemoz, G. Phospholipase D regulates myogenic differentiation through the activation of both mTORC1 and mTORC2 complexes (2011), J. Biol. Chem., 286, 22609-22621.
[Shen 2011] Shen, P.; Wang, R.; Jing, W.; Zhang, W. Rice phospholipase Dalpha is involved in salt tolerance by the mediation of H+-ATPase activity and transcription (2011), J. Integr. Plant Biol., 53, 289-299.
[Lavieri 2010] Lavieri, R.R.; Scott, S.A.; Selvy, P.E.; Kim, K.; Jadhav, S.; Morrison, R.D.; Daniels, J.S.; Brown, H.A.; Lindsley, C.W. Design, synthesis, and biological evaluation of halogenated N-(2-(4-oxo-1-phenyl-1,3,8-triazaspiro[4.5]decan-8-yl)ethyl)benzamides: discovery of an isoform-selective small molecule phospholipase D2 inhibitor (2010), J. Med. Chem., 53, 6706-6719.
[Moreno-Perez 2010] Moreno-Perez, A.J.; Martinez-Force, E.; Garces, R.; Salas, J.J. Phospholipase Dalpha from sunflower (Helianthus annuus): cloning and functional characterization (2010), J. Plant Physiol., 167, 503-511.
[Tiwari 2011] Tiwari, K.; Paliyath, G. Cloning, expression and functional characterization of the C2 domain from tomato phospholipase Dalpha (2011), Plant Physiol. Biochem., 49, 18-32.
[Tanaka 2013] Tanaka, T.; Kida, T.; Imai, H.; Morishige, J.; Yamashita, R.; Matsuoka, H.; Uozumi, S.; Satouchi, K.; Nagano, M.; Tokumura, A. Identification of a sphingolipid-specific phospholipase D activity associated with the generation of phytoceramide-1-phosphate in cabbage leaves (2013), FEBS J., 280, 3797-3809.
[Brandenburg 2014] Brandenburg, L.O.; Pufe, T.; Koch, T. Role of phospholipase d in G-protein coupled receptor function (2014), Membranes, 4, 302-318.
[Scott 2015] Scott, S.; Spencer, C.; OReilly, M.; Brown, K.; Lavieri, R.; Cho, C.; Jung, D.; Larock, R.; Brown, H.; Lindsley, C. Discovery of desketoraloxifene analogues as inhibitors of mammalian, Pseudomonas aeruginosa, and NAPE phospholipase D enzymes (2015), ACS Chem. Biol., 10, 421-432 .
[Li 2018] Li, B.; Duan, D.; Wang, J.; Li, H.; Zhang, X.; Zhao, B. Improving phospholipase D activity and selectivity by bio-imprinting-immobilization to produce phosphatidylglycerol (2018), J. Biotechnol., 281, 67-73 .